Reaction: 1,2-Dibutanoyl-sn-glycero-3-phospho-(1'-inositol 3',5'-bisphosphate) + H2O = 1,2-Dibutanoyl-sn-glycero-3-phospho-(1'-inositol 3'-phosphate) + phosphate
Not balanced or not checked.
Compounds:
- 1,2-Dibutanoyl-sn-glycero-3-phospho-(1'-inositol 3',5'-bisphosphate) (MNXM165411; sabiorkM:22965)
- H2O (WATER; mnx:WATER), H2O, charge 0, SMILES [H]O[H]
- 1,2-Dibutanoyl-sn-glycero-3-phospho-(1'-inositol 3'-phosphate) (MNXM165412; sabiorkM:22966)
- phosphate (MNXM9; chebi:43474), HO4P, charge -2, SMILES [H]OP(=O)([O-])[O-]

The same reaction in each source database:
- SABIO-RK: H2O + 1,2-Dibutanoyl-sn-glycero-3-phospho-(1'-inositol 3',5'-bisphosphate) = Phosphate + 1,2-Dibutanoyl-sn-glycero-3-phospho-(1'-inositol 3'-phosphate)

Names: phosphoinositide 5-phosphatase
EC numbers: 3.1.3.36 (phosphoinositide 5-phosphatase)
Source identifiers: SABIO-RK 7953
MetaNetX MNXR133575
